MNXR205457: reaction in the MetaNetX namespace

Reaction: tetracosanoyl-CoA (MNXM1104012) + (S)-carnitine (MNXM1105736) = CoA (MNXM727276) + Lignoceryl carnitine (MNXM8842)
Not balanced or not checked.

The same reaction in each source database:
- VMH HMR_2911: Coenzyme A + lignoceryl carnitine => L-Carnitine + tetracosanoyl-CoA  (n-C24:0CoA)
- VMH LGNCCPT1: L-Carnitine + tetracosanoyl-CoA  (n-C24:0CoA) => Coenzyme A + lignoceryl carnitine
- VMH LGNCCPT2: Coenzyme A + lignoceryl carnitine => L-Carnitine + tetracosanoyl-CoA  (n-C24:0CoA)
